Reaction: isoniazid amidohydrolase
KEGG reaction R08251

Equation:
Isoniazid + H2O <=> Isonicotinic acid + Hydrazine

Compounds:
* H2O (C00001, H2O)
* Hydrazine (C05361, N2H4)
* Isoniazid (C07054, C6H7N3O)
* Isonicotinic acid (C07446, C6H5NO2)

Substrate-product pairs:
* Isoniazid / Isonicotinic acid (RC00162)

Pathways:
* Drug metabolism - other enzymes (map00983)

Enzymes:
* carboxylesterase (EC 3.1.1.1)
* (EC 3.5.1.-)

Orthologs:
* carboxylesterase 1 (CES1, K01044): human CES1

Comment:
* hepatic amidase
* carboxylesterases (ec 3.1.1.1) also have some amidohydrolase activities
